# Uncharacterized inner membrane transporter yhbE (yhbE, Z4546, UniProt P0AA74)

Organism: Escherichia coli K-12 MG1655
Location: Cell inner membrane; Multi-pass membrane protein
General function: Carbohydrate transport and metabolism
Specific function: Specific function unknown

## Gene Ontology
Component: cell part; membrane

## References
PMID 11258796, PMID 11206551